Pathways for the penetration of CNTs into the cell
Carbon Nanotubes: An Emerging Drug Carrier for Targeting Cancer Cells. Vaibhav Rastogi, et al. J Drug Deliv. 2014;2014:670815. PMC4020363, F5

Pathways for the penetration of CNTs into the cell. (a) Nonreceptor mediated endocytosis: (1) membrane that surrounds the drug loaded functionalized CNTs, (2) internalization of drug loaded CNTs, and (3) release of drug; (b) receptor mediated endocytosis: (4) membrane surrounds the CNT-receptor conjugate by forming endosomes followed by internalization, (5) release of drug, and (6, 7, 8) regeneration of receptor; (c) endocytosis independent pathway: (9) direct penetration of drug loaded functionalized CNT and (10) release of the drug.

Candidate Homo sapiens genes, from OCR of the figure and alias matching: CLTC, CLTB, CLTA
